Class: catalytic receptor

Ligands:
1. compound 1 [PMID: 21882820] (inhibitor, inhibition; pKi 5.6; human; PMID 21882820)

Rank order of potency: contactin-3, contactin-4, contactin-5, contactin-6 (None)

Target: RTP Type G
Family: Receptor tyrosine phosphatase (RTP) family
Genes: human PTPRG; mouse Ptprg; rat Ptprg